ZNF131: pathway-derived functional interactions
Reactome functional interaction network. Organism: Homo sapiens.

- ZNF131 is acted on by [catalysis] CBX4, UHRF2.
- ZNF131 is acted on by [expression control] CEBPB, EP300, FOSL2, FOXA1, FOXA2, HDAC2, HNF4A, JUN, JUND, MYC, RXRA, SMARCB1, SP1.
- ZNF131 is functionally linked, without direction, to [shared input] SUMO1, UBE2I.